Caption: The ovaries of female Tribolium express spo and the genes for the terminal hydroxylases, including shd, required for synthesis of 20E. Male accessory glands also express a spo-like gene, spot, and the genes for the terminal hydroxylases required for synthesis of E, but not shd. However, shd expression was detected in the carcass without the reproductive system indicating that E synthesized by the accessory gland might be converted to 20E in peripheral tissues, like during the larval stages. Alternatively, E produced by the accessory gland may be involved in male-specific hormone signaling or be transferred to females during mating. Multiple arrows indicate several steps in the biosynthetic pathway.
Paper: Accessory Gland as a Site for Prothoracicotropic Hormone Controlled Ecdysone Synthesis in Adult Male Insects. Julie L. Hentze, et al. PLoS One. 2013;8(2):e55131. PMC3562185, F5
Pathway figure: Accessory Gland as a Site for Prothoracicotropic Hormone Controlled Ecdysone Synthesis in Adult Male Insects
